3,4,6-Trichlorocatechol (cpd09310) in ModelSEED biochemistry

formula C6H3Cl3O2, charge 0, mass 212.0; SMILES Oc1c(Cl)cc(Cl)c(Cl)c1O; InChIKey LZHZRJKVYOHNTJ-UHFFFAOYSA-N

Synonyms: 2,3,5-trichloro-6-hydroxyphenolate; 3,4,6-trichloro-1,2-benzenediol; 3,4,6-trichloropyrocatechol

KEGG C12831; MetaCyc CPD-10622; ChEBI 134391

Formed in:
- NAD + 3,4,6-Trichloro-cis-1,2-dihydroxycyclohexa-3,5-diene => NADH + H+ + 3,4,6-Trichlorocatechol (rxn04647, EC 1.3.1.19, 1.3.1.an)
- 1,2,4,5-tetrachlorobenzene dihydrodiol <=> H+ + Cl- + 3,4,6-Trichlorocatechol (rxn25905)
Consumed in:
- O2 + 3,4,6-Trichlorocatechol => 2 H+ + 2,3,5-Trichloro-cis,cis-muconate (rxn04648, EC 1.13.11.1)